Curated chemical-gene interactions, Comparative Toxicogenomics Database
Organism: Cyprinus carpio

The compound results in increased expression of mRNA:
- ABCA1, ABCF2, ABI3BP, ADAMTS15, ADRB2, ADRB3, AGTR1.L, AKAP12, AKAP13, ANGPT1, ANXA2, APLP2, APP, C4A, C6, CALCRLA, CAMSAP2, CCDC80, CCL2, CCL4, CENPE, CGNL1, CIC, CLOCK, CLTC, COL1A1, COL1A2, COL5A2, COL6A6, CPXM1, CREM, CTNNA1, CYP1B1, CYSLTR2, DAAM2, DAB2, DDIT4, DENND4A, DENND5B, DIXDC1A, DOCK2, DSP, ECM2, EDNRB, EFEMP1, EMILIN2, EPAS1, EYA2, F5, F8, FAM120C, FAM83G, FBN1, FBN2, FGD4, FGFR2, FKBP5, FLNA, FLNB, FMNL3, FN1, FOXP1B, GLG1, GLUL, GPT2, GRB10, GVIN2, H2-AA, H2-EB1, H2-Q8, HDLBP, HECW1, HEG1, HIF1A, HLF, HS3ST1, HSD11B2, HSPG2, HTRA1B, ICAM5, IGF2R, IGFBP5, IGFBP6, IL8L2, INSR, IRS2, ITGAE, ITGAL, KANK2, KDM4A, KDM7AA, KDRL, KLF13, L1CAM, LATS2, LRP1B, LTBP2, LTBP4, LY75, MAN1C1, MCP-3, MGEA5, MRC1, MYADM.L, MYLK, MYOF, NECTIN1, NFIL3, NOTCH1A, NOTCH2, NPC1, NPY1R, NT5DC2, NTRK2, NUP210, PACS2, PARP9, PCDH12, PCDH18, PDE3B, PDGFRB, PER1, PI15A, PI16, PIK3R3, PIP5K1B, PKP3, PLPP3, PLXNB2, PPP3CC, PREX2, PTPRB, RAB39B, RRAS2, SCARF1, SCARF2, SCUBE1, SELENOP, SEMA3D, SFRP1, SGPL1, SH2D4B, SH3TC2, SLC16A4, SLC16A9, SLC20A1A, SLC43A2, SLC6A6, SMOX, SNCG (PMID 28648885)
- STAB1, STAB2, STK35, SUSD6, SVIL, SYNPO, TFR2, TGFBI, TNIK, TOX, TRRAP, TSC2, TYK2, USP9X, UTS2R, VPS13A, VWF, WDFY4, ZBTB16A (PMID 28648885)
- ABCG8, APOBA, ATP6V0A2A, ATP6V1BA, ATP6V1C1A, ATP6V1F, CFI, CLU, CYP7A1, DGAT2, F2, FADS2, LPL, MTTP, PCK1, PLA2G1B, PROS1, SCD, TCIRG1, VTNB (PMID 31398777)
- AKT2, IRAK1, IRAK4, IRF7, MIR10A, MIR203A, MIR203B, MIR726, MTOR, MYD88, TLR1, TLR2, TLR7, TLR9 (PMID 31479757)
- CASP3A, CASP8, CYP1A, CYP3A, MT2, NOS2B (PMID 28675853)
- APAF1, BAXA, BBC3, CASP9, TP53 (PMID 30176333)
- CYLD, GPR84, MAPK3, PRKCBA, RAF1 (PMID 30881588)
- GSTK1, GSTM2 (PMID 22236720)
- DYNC1I1 (PMID 31310849)
- IL1B (PMID 21549199)

The compound results in decreased expression of mRNA:
- ACTN2, ADO, APOO, ARB2A, ARSI, B2M, CACNG1, CD209C, CELA2A, CFL2, CHST6, CMA1, COX17, COX7A2, DTX3L, ENDOD1, EXOC7, FAM111A, GAPDH, GIMAP4, GPBAR1, GPC1A, GPX1, GPX4, GPX8, HHLA2, HMGXB3, HMOX1, HOXD10A, HOXD12A, HYDIN, IGKC, IGK-V28, IGKV3-20, IGKV4-1, IGKV6-17, IGLC3, IGLL1, ITIH3, JUP, LEC, LGMN, MAG, MCM5, NAAA, NEFL, NEK1, NLRP12, NLRP3, NOTCH1, NRDE2, NXPE3, OGFR, PFKFB3, PFKL, PGPEP1, PLA2G4C, PPP1R14B, PPP1R3C, PXDN, TAP2, TFRC, TLR8, TNFRSF14, TNFRSF19, TRIM29, VTN, ZNF395.S, ZP4 (PMID 28648885)
- ABCA1A, ACOX1, ACSBG2, ATP6V0B, C7A, C8G, CPB2, CPT1AA, CPT2, EHHADH, F5, F9A, FABP3, FABP7A, FGB, GOT2A, KNG1, MASP1, PLA2G12B, PLIN1, PLPP1, PLPP3, PROCA, RXRA, RXRGB, SCP2A, SERPINC1, SERPIND1, SLC27A2A, SORBS1 (PMID 31398777)
- ATG13, BCL2, DRE-MIR-731, MIR10D, MIR144, MIR2188, MIR451A (PMID 31479757)
- BECN1, DYNC1I1, MAP1LC3B (PMID 26662364)
- GSTK1, GSTM2, GSTT1 (PMID 22236720)
- MIR19A, MTOR, RHEB (PMID 31310849)
- FSHB, LHB (PMID 28675853)
- ACHE (PMID 20696475)
- BCL2A (PMID 30176333)
- CASP8 (PMID 30881588)
- IL1B (PMID 21549199)

The compound affects the expression of mRNA:
- GSTK1, GSTM2, GSTT1 (PMID 22236720)
- CD163, NLRC3 (PMID 28648885)
- IL1R1 (PMID 21549199)

The compound results in decreased expression of protein:
- BECN1, DYNC1I1, MAP1LC3B (PMID 26662364)
- CASP8 (PMID 30881588)

The compound results in increased expression of protein:
- MLKL, MPO, RIPK1 (PMID 30881588)
- NOS2B (PMID 28675853)

The compound results in increased expression of protein modified form:
- CASP3A (PMID 28675853)

Interactions in context:
- [the compound co-treated with Atrazine] results in decreased expression of ACHE mRNA (PMID 20696475)
- necrostatin-1 inhibits the reaction [the compound results in decreased expression of CASP8 mRNA] (PMID 30881588)
- necrostatin-1 inhibits the reaction [the compound results in increased expression of CYLD mRNA] (PMID 30881588)
- [the compound co-treated with Tetradecanoylphorbol Acetate] results in increased expression of DAG1 mRNA (PMID 30881588)
- [the compound co-treated with Tetradecanoylphorbol Acetate] results in increased expression of GPR84 mRNA (PMID 30881588)
- [Atrazine co-treated with the compound] affects the expression of GSTK1 mRNA (PMID 22236720)
- [Atrazine co-treated with the compound] results in decreased expression of GSTK1 mRNA (PMID 22236720)
- [the compound co-treated with Atrazine] results in decreased expression of GSTM2 mRNA (PMID 22236720)
- [the compound co-treated with Atrazine] results in increased expression of GSTM2 mRNA (PMID 22236720)
- [Atrazine co-treated with the compound] results in decreased expression of GSTT1 mRNA (PMID 22236720)
- [Atrazine co-treated with the compound] results in increased expression of GSTT1 mRNA (PMID 22236720)
- [the compound co-treated with Atrazine] results in decreased expression of IL1B mRNA (PMID 21549199)
- [the compound co-treated with Atrazine] results in increased expression of IL1B mRNA (PMID 21549199)
- [the compound co-treated with Atrazine] affects the expression of IL1R1 mRNA (PMID 21549199)
- [the compound co-treated with Tetradecanoylphorbol Acetate] results in increased expression of MAPK3 mRNA (PMID 30881588)
- [the compound co-treated with Tetradecanoylphorbol Acetate] results in increased expression of MPO mRNA (PMID 30881588)
- [the compound co-treated with Tetradecanoylphorbol Acetate] results in increased expression of MPO protein (PMID 30881588)
- [the compound co-treated with Tetradecanoylphorbol Acetate] results in increased expression of PRKCBA mRNA (PMID 30881588)
- [the compound co-treated with Tetradecanoylphorbol Acetate] results in increased expression of RAF1 mRNA (PMID 30881588)

Effects on cell and tissue processes:
- the compound results in increased activation of protein kinase B activity, in Head Kidney (PMID 31479757)
- the compound results in decreased anatomical structure arrangement, in Gills (PMID 28675853)
- the compound results in decreased anatomical structure arrangement, in Kidney Glomerulus (PMID 28675853)
- the compound results in decreased anatomical structure arrangement, in Brain, Arterioles, Endothelium (PMID 28675853)
- the compound results in decreased cell redox homeostasis, in Gills (PMID 30176333)
- [the compound results in decreased cell redox homeostasis] which results in decreased abundance of Antioxidants, in Gills (PMID 30176333)
- the compound results in decreased cellular metabolic process, in Neutrophils (PMID 30881588)
- necrostatin-1 inhibits the reaction [the compound results in decreased cellular metabolic process], in Neutrophils (PMID 30881588)
- the compound results in increased DNA modification, in Brain, Neurons (PMID 28675853)
- the compound results in increased DNA modification, in Liver, Hepatocytes (PMID 28675853)
- [the compound results in increased DNA modification] which results in increased abundance of 8-Hydroxy-2'-Deoxyguanosine, in Brain, Neurons (PMID 28675853)
- [the compound results in increased DNA modification] which results in increased abundance of 8-Hydroxy-2'-Deoxyguanosine, in Liver, Hepatocytes (PMID 28675853)
- the compound results in decreased epithelial structure maintenance, in Gills (PMID 28675853)
- the compound results in decreased epithelial structure maintenance, in Kidney Tubules (PMID 28675853)
- the compound inhibits the reaction [Tetradecanoylphorbol Acetate results in increased extracellular structure organization], in Neutrophils, Extracellular Traps (PMID 30881588)
- necrostatin-1 inhibits the reaction [the compound inhibits the reaction [Tetradecanoylphorbol Acetate results in increased extracellular structure organization]], in Neutrophils, Extracellular Traps (PMID 30881588)
- the compound results in increased glutathione metabolic process, in Gills (PMID 30176333)
- [the compound results in increased glutathione metabolic process] which results in decreased abundance of Glutathione, in Gills (PMID 30176333)
- the compound results in increased lipid oxidation, in Gills (PMID 30176333)
- the compound results in increased lipid oxidation, in Head Kidney (PMID 28648885)
- [the compound results in increased lipid oxidation] which results in increased abundance of Malondialdehyde, in Gills (PMID 30176333)
- [the compound results in increased lipid oxidation] which results in increased abundance of Malondialdehyde, in Head Kidney (PMID 28648885)
- the compound results in decreased maintenance of animal organ identity, in Gills (PMID 30176333)
- the compound results in increased negative regulation of autophagosome assembly, in Brain (PMID 26662364)
- the compound results in increased negative regulation of glutathione peroxidase activity, in Head Kidney (PMID 28648885)
- the compound results in increased negative regulation of peroxidase activity, in Kidney (PMID 31310849)
- the compound results in increased negative regulation of reactive oxygen species metabolic process, in Brain (PMID 26662364)
- the compound results in increased negative regulation of removal of superoxide radicals, in Kidney (PMID 31310849)
- the compound results in increased negative regulation of superoxide dismutase activity, in Gills (PMID 30176333)
- the compound results in increased negative regulation of superoxide dismutase activity, in Head Kidney (PMID 28648885)
- the compound results in increased positive regulation of apoptotic process, in Head Kidney (PMID 31479757)
- the compound results in increased positive regulation of apoptotic process, in Kidney (PMID 31310849)
- the compound results in increased positive regulation of apoptotic process, in Gills (PMID 30176333)
- the compound results in increased positive regulation of apoptotic process, in Brain (PMID 28675853)
- the compound results in increased positive regulation of apoptotic process, in Liver (PMID 28675853)
- the compound results in increased positive regulation of autophagy, in Kidney (PMID 31310849)
- the compound results in increased positive regulation of cellular extravasation, in Brain, Leukocytes (PMID 28675853)
- the compound results in increased positive regulation of cellular extravasation, in Gills, Leukocytes (PMID 28675853)
- the compound results in increased positive regulation of cellular extravasation, in Liver, Leukocytes (PMID 28675853)
- the compound results in increased positive regulation of necrotic cell death, in Cerebellum, Neurons (PMID 28675853)
- the compound results in increased positive regulation of necrotic cell death, in Optic Lobe, Nonmammalian, Neurons (PMID 28675853)
- the compound results in increased positive regulation of necrotic cell death, in Liver, Hepatocytes (PMID 28675853)
- the compound results in increased positive regulation of necrotic cell death, in Sertoli Cells (PMID 28675853)
- the compound results in increased positive regulation of necrotic cell death, in Spermatogonia (PMID 28675853)
- the compound results in increased positive regulation of necrotic cell death, in Oocytes (PMID 28675853)
- the compound results in increased positive regulation of neuron death, in Cerebellum (PMID 28675853)
- the compound results in increased positive regulation of neuron death, in Optic Lobe, Nonmammalian (PMID 28675853)
- the compound results in increased positive regulation of nitric-oxide synthase activity, in Kidney (PMID 31310849)
- the compound affects reactive oxygen species metabolic process, in Neutrophils (PMID 30881588)
- [the compound affects reactive oxygen species metabolic process] which results in increased abundance of Reactive Oxygen Species, in Neutrophils (PMID 30881588)
- [the compound co-treated with Tetradecanoylphorbol Acetate] affects reactive oxygen species metabolic process, in Neutrophils (PMID 30881588)
- [[the compound co-treated with Tetradecanoylphorbol Acetate] affects reactive oxygen species metabolic process] which results in increased abundance of Reactive Oxygen Species, in Neutrophils (PMID 30881588)
- [necrostatin-1 co-treated with the compound co-treated with Tetradecanoylphorbol Acetate] affects reactive oxygen species metabolic process, in Neutrophils (PMID 30881588)
- [[necrostatin-1 co-treated with the compound co-treated with Tetradecanoylphorbol Acetate] affects reactive oxygen species metabolic process] which results in increased abundance of Reactive Oxygen Species, in Neutrophils (PMID 30881588)

Compound: Chlorpyrifos (MeSH D004390)
